A compound

Properties:
- Formula: C27H44O3
- Exact mass: 416.3290
- Mol weight: 416.64

Classification:
- Lipids > ST  Sterol lipids > ST03 Secosteroids > ST0301 Vitamin D2 and derivatives
- Lipids > ST  Sterol lipids > ST04 Bile acids and derivatives > ST0403 C27 bile acids, alcohols, and derivatives

Name of this compound: Paricalcitol
KEGG compound C08127
Also called: 19-Nor-1alpha,25-dihydroxyvitamin D2

Comment:
- Same as: D00930

Cross-references:
- CAS: 131918-61-1
- PubChem: 10327
- ChEBI: 7931
- LIPIDMAPS: LMST04030163
- J-GLOBAL: J1.157.530G
